Reaction class: C1c-C2b:O1a-*:C1c+C6a-C2c+C6a; C1c-C2c:*-*:C1b+C1c+C6a-C1b+C2b+C6a
KEGG reaction class RC00618 (atom-type changes at the reaction centre, the different atoms and the matched atoms)

[Substrate-product pairs]
- (-)-threo-Iso(homo)3-citrate / cis-(Homo)3-aconitate
- (-)-threo-Iso(homo)2-citrate / cis-(Homo)2-aconitate
- Isocitrate / cis-Aconitate
- (Z)-But-1-ene-1,2,4-tricarboxylate / Homoisocitrate

[Reactions]
- cis-(Homo)3-aconitate + H2O <=> (-)-threo-Iso(homo)3-citrate (R10396)
- cis-(Homo)2-aconitate + H2O <=> (-)-threo-Iso(homo)2-citrate (R10393)
- Isocitrate <=> cis-Aconitate + H2O (R01900)
- Homoisocitrate <=> (Z)-But-1-ene-1,2,4-tricarboxylate + H2O (R04371)

[Pathways]
- Citrate cycle (TCA cycle) (rn00020)
- Lysine biosynthesis (rn00300)
- Glyoxylate and dicarboxylate metabolism (rn00630)
- Methane metabolism (rn00680)
- Carbon fixation pathways in prokaryotes (rn00720)
- Metabolic pathways (rn01100)
- Biosynthesis of secondary metabolites (rn01110)
- Microbial metabolism in diverse environments (rn01120)
- 2-Oxocarboxylic acid metabolism (rn01210)
- Biosynthesis of amino acids (rn01230)

[Orthologs]
- aconitate hydratase [EC:4.2.1.3] (K01681)
- aconitate hydratase 2 / 2-methylisocitrate dehydratase [EC:4.2.1.3 4.2.1.99] (K01682)
- homoaconitate hydratase [EC:4.2.1.36] (K01705)
- methanogen homoaconitase large subunit [EC:4.2.1.114] (K16792)
- methanogen homoaconitase small subunit [EC:4.2.1.114] (K16793)
